MNXR118950: reaction in the MetaNetX namespace

Reaction: beta-D-fructose 6-phosphate (MNXM1107898) = keto-D-fructose 6-phosphate (MNXM89629)
Mass and charge balanced.
Compounds:
- beta-D-fructose 6-phosphate (MNXM1107898; chebi:57634), C6H11O9P, charge -2, SMILES O=P([O-])([O-])OC[C@H]1O[C@](O)(CO)[C@@H](O)[C@@H]1O
- keto-D-fructose 6-phosphate (MNXM89629; chebi:57579), C6H11O9P, charge -2, SMILES O=C(CO)[C@@H](O)[C@H](O)[C@H](O)COP(=O)([O-])[O-]

The same reaction in each source database:
- MetaCyc RXN-14812: keto-D-fructose 6-phosphate <=> beta-D-fructofuranose 6-phosphate
- ModelSEED rxn43900: CPD-15709 = beta-D-Fructose 6-phosphate
